MNXR155668: Beta alanine L leucine dipeptidase

Reaction: Beta alanylL leucine (MNXM1092594) + H2O (WATER) = D-alanine (MNXM1105731) + L-leucine (MNXM1106761)
Not balanced or not checked.
Compounds:
- Beta alanylL leucine (MNXM1092594; biggM:balaleu)
- H2O (WATER; mnx:WATER), H2O, charge 0, SMILES [H]O[H]
- D-alanine (MNXM1105731; chebi:57416), C3H7NO2, charge 0, SMILES C[C@@H]([NH3+])C(=O)[O-]
- L-leucine (MNXM1106761; chebi:57427), C6H13NO2, charge 0, SMILES CC(C)C[C@H]([NH3+])C(=O)[O-]

The same reaction in each source database:
- BiGG DALALEUD (Beta alanine L leucine dipeptidase): D-Alanine + L-Leucine = H2O H2O + Beta alanylL leucine
